Adenylosuccinate synthetase (purA, PA4938); also called AMPSase, AdSS, IMP--aspartate ligase

Organism: Pseudomonas aeruginosa PAO1
Location: Cytoplasm
General function: Involved in adenylosuccinate synthase activity
Specific function: Plays an important role in the de novo pathway of purine nucleotide biosynthesis. Catalyzes the first commited step in the biosynthesis of AMP from IMP

Metabolites
Adenylsuccinic acid; Guanosine diphosphate; Guanosine triphosphate; Hydrogen ion; Inorganic phosphate; Inosinic acid; L-Aspartic acid; Phosphate

Gene Ontology
Component: cell part; cytoplasm; intracellular part
Function: adenylosuccinate synthase activity; binding; catalytic activity; cation binding; GTP binding; guanyl nucleotide binding; guanyl ribonucleotide binding; ion binding; ligase activity; ligase activity, forming carbon-nitrogen bonds; magnesium ion binding; metal ion binding; nucleotide binding; purine nucleotide binding
Process: cellular nitrogen compound metabolic process; metabolic process; nitrogen compound metabolic process; nucleobase, nucleoside and nucleotide metabolic process; nucleobase, nucleoside, nucleotide and nucleic acid metabolic process; nucleoside phosphate metabolic process; nucleotide metabolic process; purine nucleotide biosynthetic process; purine nucleotide metabolic process